EC 2.7.1.189: autoinducer-2 kinase (BRENDA) (part 1 of 2)
Synonyms: AI-2 kinase, AI-2 processing kinase, Lsr kinase, lsrK, LsrK kinase
MetaCyc pathways: autoinducer AI-2 degradation

Protein:
- MG1655, gene lsrK; Escherichia coli [Xavier 2005]
- W3110, gene lsrK; Escherichia coli [Li 2007, Zargar 2015]
- gene lsrK; Escherichia coli, Escherichia coli W3110 / ATCC 27325, Salmonella enterica subsp. enterica serovar Typhimurium, Salmonella enterica subsp. enterica serovar Typhimurium MET708, Salmonella enterica subsp. enterica serovar Typhimurium MET715, Vibrio harveyi, Vibrio harveyi BB170, Salmonella enterica subsp. enterica serovar Typhimurium MET235 [Pereira 2012, Roy 2010a, Roy 2010b, Taga 2003]
- gene lsrK in the lsrRK operon; Aggregatibacter actinomycetemcomitans [Torres-Escobar 2013]
- serovar Typhimurium, gene lsrK; Salmonella enterica [Xavier 2007, Zhu 2013]
- lsrK (P77432); Escherichia coli [Ha 2018, Rhoads 2018]
- lsrK (Q8ZKQ6); Salmonella enterica subsp. enterica serovar Typhimurium, Salmonella enterica subsp. enterica serovar Typhimurium ATCC 700720, Salmonella enterica subsp. enterica serovar Typhimurium SGSC1412 [Medarametla 2018, Gatta 2019]

Reaction and mechanism:
- ATP + (S)-4,5-dihydroxypentane-2,3-dione = ADP + (S)-4-hydroxypentane-2,3-dione 5-phosphate (apid equilibrium ordered mechanism with ATP binding first); Salmonella enterica [Zhu 2013]

Natural substrates and products:
- no phosphorylation of deoxy-AI-2-analogues by LsrK. Synthesis of substrate analogues and activities of phosphorylated autoinducer 2 analogues in quorum sensing reduction, overview; Salmonella enterica subsp. enterica serovar Typhimurium, Vibrio harveyi, Salmonella enterica subsp. enterica serovar Typhimurium MET715, Salmonella enterica subsp. enterica serovar Typhimurium MET708, Vibrio harveyi BB170 [Roy 2010b]
- the enzyme also phosphorylates and activates C-1 alkyl analogues of autoinducer-2, AI-2; Salmonella enterica subsp. enterica serovar Typhimurium, Escherichia coli, Vibrio harveyi, Salmonella enterica subsp. enterica serovar Typhimurium MET715, Escherichia coli W3110 / ATCC 27325, Salmonella enterica subsp. enterica serovar Typhimurium MET708, Vibrio harveyi BB170 [Roy 2010b]
- ATP + (4S)-4,5-dihydroxypentane-2,3-dione -> ADP + 2-hydroxy-3,4-dioxopentyl phosphate (the kinase LsrK phosphorylates C5 of the open form of the substrate); Salmonella enterica [Zhu 2013]
- ATP + (S)-4,5-dihydroxypentane-2,3-dione -> ADP + (S)-4-hydroxypentane-2,3-dione 5-phosphate; Escherichia coli, Salmonella enterica subsp. enterica serovar Typhimurium, Salmonella enterica subsp. enterica serovar Typhimurium SGSC1412, Salmonella enterica subsp. enterica serovar Typhimurium ATCC 700720 [Ha 2018, Rhoads 2018, Medarametla 2018, Gatta 2019]
- ATP + 1,2-dideoxy-2-ethylhexo-3,4-diulose -> ADP + 1,2-dideoxy-2-ethyl-6-O-phosphonohexo-3,4-diulose; Salmonella enterica subsp. enterica serovar Typhimurium, Vibrio harveyi, Salmonella enterica subsp. enterica serovar Typhimurium MET715, Salmonella enterica subsp. enterica serovar Typhimurium MET708, Vibrio harveyi BB170 [Roy 2010b]
- ATP + 1,2-dihydroxy-5-methylhexane-3,4-dione -> ADP + 2-hydroxy-5-methyl-3,4-dioxohexyl phosphate; Salmonella enterica subsp. enterica serovar Typhimurium, Vibrio harveyi, Salmonella enterica subsp. enterica serovar Typhimurium MET715, Salmonella enterica subsp. enterica serovar Typhimurium MET708, Vibrio harveyi BB170 [Roy 2010b]
- ATP + 1,2-dihydroxy-6,6-dimethylheptane-3,4-dione -> ADP + 2-hydroxy-6,6-dimethyl-3,4-dioxoheptyl phosphate; Salmonella enterica subsp. enterica serovar Typhimurium, Vibrio harveyi, Salmonella enterica subsp. enterica serovar Typhimurium MET715, Salmonella enterica subsp. enterica serovar Typhimurium MET708, Vibrio harveyi BB170 [Roy 2010b]
- ATP + 1,2-dihydroxy-6-methylheptane-3,4-dione -> ADP + 2-hydroxy-6-methyl-3,4-dioxoheptyl phosphate; Salmonella enterica subsp. enterica serovar Typhimurium, Vibrio harveyi [Roy 2010b]
- ATP + 1,2-dihydroxydecane-3,4-dione -> ADP + 2-hydroxy-3,4-dioxodecyl phosphate; Salmonella enterica subsp. enterica serovar Typhimurium, Vibrio harveyi [Roy 2010b]
- ATP + 1,2-dihydroxyheptane-3,4-dione -> ADP + 2-hydroxy-3,4-dioxoheptyl phosphate; Salmonella enterica subsp. enterica serovar Typhimurium, Vibrio harveyi [Roy 2010b]
- ATP + 1,2-dihydroxyhexane-3,4-dione -> ADP + 2-hydroxy-3,4-dioxohexyl phosphate; Salmonella enterica subsp. enterica serovar Typhimurium, Vibrio harveyi [Roy 2010b]
- ATP + 1,2-dihydroxynonane-3,4-dione -> ADP + 2-hydroxy-3,4-dioxononyl phosphate; Salmonella enterica subsp. enterica serovar Typhimurium, Vibrio harveyi [Roy 2010b]
- ATP + 1,2-dihydroxyoctane-3,4-dione -> ADP + 2-hydroxy-3,4-dioxooctyl phosphate; Salmonella enterica subsp. enterica serovar Typhimurium, Vibrio harveyi [Roy 2010b]
- ATP + 1,2-dihydroxyundecane-3,4-dione -> ADP + 2-hydroxy-3,4-dioxoundecyl phosphate; Salmonella enterica subsp. enterica serovar Typhimurium, Vibrio harveyi [Roy 2010b]
- ATP + 1-cyclopropyl-3,4-dihydroxybutane-1,2-dione -> ADP + 4-cyclopropyl-2-hydroxy-3,4-dioxobutyl phosphate; Salmonella enterica subsp. enterica serovar Typhimurium, Vibrio harveyi [Roy 2010b]
- ATP + 4,5-dihydroxypentane-2,3-dione -> ADP + 2-hydroxy-3,4-dioxopentyl phosphate; Salmonella enterica subsp. enterica serovar Typhimurium, Vibrio harveyi [Roy 2010b]
- ATP + 4,5-dihydroxypentane-2,3-dione -> ADP + 2-hydroxy-3,4-dioxopentyl phosphate (the kinase LsrK phosphorylates carbon-5 of the open form of the substrate, molecule (S)-4,5-dihydroxypentane-2,3-dione is the precursor of the signal molecule autoinducer-2); Salmonella enterica, Salmonella enterica serovar Typhimurium [Xavier 2007]
- ATP + autoinducer-2 -> ADP + phosphorylated autoinducer-2; Salmonella enterica, Salmonella enterica serovar Typhimurium, Escherichia coli [Xavier 2007, Roy 2010a]
- ATP + autoinducer-2 -> ADP + phosphorylated autoinducer-2 (i.e. AI-2); Escherichia coli, Salmonella enterica subsp. enterica serovar Typhimurium, Vibrio harveyi, Aggregatibacter actinomycetemcomitans, Salmonella enterica subsp. enterica serovar Typhimurium MET235 [Pereira 2012, Roy 2010b, Xavier 2005, Li 2007, Torres-Escobar 2013, Zargar 2015, Taga 2003]

Substrates and products:
- (S)-4,5-dihydroxypentane-2,3-dione (DPD) docking results show that the C5 position of DPD, where the phosphorylation occurs, orients toward ATP by forming interactions with Thr21; Salmonella enterica subsp. enterica serovar Typhimurium, Salmonella enterica subsp. enterica serovar Typhimurium SGSC1412, Salmonella enterica subsp. enterica serovar Typhimurium ATCC 700720 [Medarametla 2018]
- no activity with 1,2-dihydroxy-6-methylheptane-3,4-dione; Salmonella enterica [Zhu 2013]
- no phosphorylation of deoxy-AI-2-analogues by LsrK. Synthesis of substrate analogues and activities of phosphorylated autoinducer 2 analogues in quorum sensing reduction, overview; Escherichia coli, Escherichia coli W3110 / ATCC 27325 [Roy 2010b]
- ATP + 1,2-dideoxy-2-ethylhexo-3,4-diulose -> ADP + 1,2-dideoxy-2-ethyl-6-O-phosphonohexo-3,4-diulose; Escherichia coli, Escherichia coli W3110 / ATCC 27325 [Roy 2010b]
- ATP + 1,2-dihydroxy-5-methylhexane-3,4-dione -> ADP + 2-hydroxy-5-methyl-3,4-dioxohexyl phosphate; Escherichia coli, Escherichia coli W3110 / ATCC 27325 [Roy 2010b]
- ATP + 1,2-dihydroxy-6,6-dimethylheptane-3,4-dione -> ADP + 2-hydroxy-6,6-dimethyl-3,4-dioxoheptyl phosphate; Escherichia coli, Escherichia coli W3110 / ATCC 27325 [Roy 2010b]
- ATP + 1,2-dihydroxy-6-methylheptane-3,4-dione -> ADP + 2-hydroxy-6-methyl-3,4-dioxoheptyl phosphate; Escherichia coli [Roy 2010b]
- ATP + 1,2-dihydroxydecane-3,4-dione -> ADP + 2-hydroxy-3,4-dioxodecyl phosphate; Escherichia coli [Roy 2010b]
- ATP + 1,2-dihydroxyheptane-3,4-dione -> ADP + 2-hydroxy-3,4-dioxoheptyl phosphate; Escherichia coli, Salmonella enterica [Roy 2010b, Zhu 2013]
- ATP + 1,2-dihydroxyhexane-3,4-dione -> ADP + 2-hydroxy-3,4-dioxohexyl phosphate; Escherichia coli, Salmonella enterica [Roy 2010b, Zhu 2013]
- ATP + 1,2-dihydroxynonane-3,4-dione -> ADP + 2-hydroxy-3,4-dioxononyl phosphate; Escherichia coli [Roy 2010b]
- ATP + 1,2-dihydroxyoctane-3,4-dione -> ADP + 2-hydroxy-3,4-dioxooctyl phosphate; Escherichia coli, Salmonella enterica [Roy 2010b, Zhu 2013]
- ATP + 1,2-dihydroxyundecane-3,4-dione -> ADP + 2-hydroxy-3,4-dioxoundecyl phosphate; Escherichia coli [Roy 2010b]
- ATP + 1-cyclopropyl-3,4-dihydroxybutane-1,2-dione -> ADP + 4-cyclopropyl-2-hydroxy-3,4-dioxobutyl phosphate; Escherichia coli [Roy 2010b]
- ATP + 4,5-dihydroxypentane-2,3-dione -> ADP + 2-hydroxy-3,4-dioxopentyl phosphate; Escherichia coli [Roy 2010b]
- ATP + 4,5-dihydroxypentane-2,3-dione -> ADP + 2-hydroxy-3,4-dioxopentyl phosphate (the kinase LsrK phosphorylates C5 of the open form of the substrate); Salmonella enterica [Zhu 2013]
- ATP + 4,5-dihydroxypentane-2,3-dione -> ADP + 2-hydroxy-3,4-dioxopentyl phosphate (the kinase LsrK phosphorylates carbon-5 of the open form of the substrate, mass spectrometric product identification. Molecule (S)-4,5-dihydroxypentane-2,3-dione (DPD) is the precursor of the signal molecule autoinducer-2); Salmonella enterica, Salmonella enterica serovar Typhimurium [Xavier 2007]
- ATP + autoinducer-2 -> ADP + phosphorylated autoinducer-2 (i.e. AI-2); Salmonella enterica, Escherichia coli [Xavier 2007, Roy 2010a]
- ATP + HPr -> ADP + phospho-HPr; Escherichia coli [Ha 2018]

Cofactors:
- ATP; Escherichia coli, Salmonella enterica, Aggregatibacter actinomycetemcomitans, Salmonella enterica subsp. enterica serovar Typhimurium [Pereira 2012, Xavier 2007, Roy 2010a, Zhu 2013, Xavier 2005, Li 2007, Torres-Escobar 2013, Zargar 2015, Taga 2003, Ha 2018, Rhoads 2018, Medarametla 2018, Gatta 2019]

Metals and ions:
- Mg2+ (required); Escherichia coli, Salmonella enterica, Salmonella enterica subsp. enterica serovar Typhimurium, Vibrio harveyi [Pereira 2012, Xavier 2007, Roy 2010b, Zhu 2013, Xavier 2005, Li 2007, Zargar 2015, Taga 2003, Ha 2018, Rhoads 2018, Medarametla 2018, Gatta 2019]
- Mg2+ (rrequired); Aggregatibacter actinomycetemcomitans [Torres-Escobar 2013]

Inhibitors (-):
- poor inhibition by aurin tricarboxylic acid; Salmonella enterica subsp. enterica serovar Typhimurium [Gatta 2019]
- structure-based virtual screening of LsrK kinase inhibitors to target quorum sensing, overview. LsrK 3D modeling and virtual screening of a locally available database. Identified LsrK inhibitors can be further optimized as antivirulence agents; Salmonella enterica subsp. enterica serovar Typhimurium [Medarametla 2018]
- 1,2-dihydroxydecane-3,4-dione; Salmonella enterica [Zhu 2013]
- 1,2-dihydroxyheptane-3,4-dione; Salmonella enterica [Zhu 2013]
- 1,2-dihydroxyhexane-3,4-dione (weak inhibition); Salmonella enterica [Zhu 2013]
- 1,2-dihydroxyoctane-3,4-dione; Salmonella enterica [Zhu 2013]
- 2,3,4,5-tetrachloro-6-(2,3,4,5-tetrachloroanilino)benzoic acid; Salmonella enterica subsp. enterica serovar Typhimurium [Medarametla 2018]
- 2-(1,3-benzothiazol-2-yl)-5-(5-methylfuran-2-yl)-3-oxopentanenitrile; Salmonella enterica subsp. enterica serovar Typhimurium [Medarametla 2018]
- 2-(3-chloro-2-methylanilino)benzoic acid; Salmonella enterica subsp. enterica serovar Typhimurium [Medarametla 2018]
- 2-(3-chloroanilino)benzoic acid; Salmonella enterica subsp. enterica serovar Typhimurium [Medarametla 2018]
- 2-(4-chloroanilino)benzoic acid; Salmonella enterica subsp. enterica serovar Typhimurium [Medarametla 2018]
- 2-[2-chloro-5-(trifluoromethyl)anilino]-5-methoxybenzoic acid; Salmonella enterica subsp. enterica serovar Typhimurium [Medarametla 2018]
- 2-anilino-4-chlorobenzoic acid; Salmonella enterica subsp. enterica serovar Typhimurium [Medarametla 2018]
- 7-deacetoxy-7-oxokhivorin; Salmonella enterica subsp. enterica serovar Typhimurium [Gatta 2019]
- 7-dehydroxypryogallin-4-carboxylic acid; Salmonella enterica subsp. enterica serovar Typhimurium [Gatta 2019]
- [(3-chloro-2-methylphenyl)amino]benzoic acid; Salmonella enterica subsp. enterica serovar Typhimurium [Medarametla 2018]
- acetyl isogambogic acid; Salmonella enterica subsp. enterica serovar Typhimurium [Gatta 2019]
- Agaric acid; Salmonella enterica subsp. enterica serovar Typhimurium [Gatta 2019]
- Aurin tricarboxylic acid; Salmonella enterica subsp. enterica serovar Typhimurium [Gatta 2019]
- celastrol; Salmonella enterica subsp. enterica serovar Typhimurium [Gatta 2019]
- fumarprotocetraric acid; Salmonella enterica subsp. enterica serovar Typhimurium [Gatta 2019]
- harpagoside; Salmonella enterica subsp. enterica serovar Typhimurium [Gatta 2019]
- HPr (a phosphocarrier protein central to the sugar phosphotransferase system of Escherichia coli. HPr copurifies with LsrK. LsrK activity is inhibited when bound to HPr. HPr inhibited LsrK activity in a mixed manner of competitive and uncompetitive, not via competitive or uncompetitive inhibition alone. Phosphorylation of HPr reduces its inhibitory effect on LsrK); Escherichia coli [Ha 2018]
- HPr H15A (the HPr H15A mutant displays almost no inhibition of the enzyme); Escherichia coli [Ha 2018]
- HPr H15E (the HPr H15E mutant displays several times lower inhibition compared to the wild-type); Escherichia coli [Ha 2018]
- protoporphyrin IX; Salmonella enterica subsp. enterica serovar Typhimurium [Gatta 2019]
- rosolic acid (rosolic acid positively stabilizes His-LsrK in thermal shift at high concentrations, suggesting a low affnity binding interaction between the two, high target specificity); Salmonella enterica subsp. enterica serovar Typhimurium [Gatta 2019]
- stictic acid; Salmonella enterica subsp. enterica serovar Typhimurium [Gatta 2019]
- tetrachloroisophtalonitrile; Salmonella enterica subsp. enterica serovar Typhimurium [Gatta 2019]

Ki:
- 0.00008 mM for HPr (inhibition of recombinant enzyme, pH and temperature not specified in the publication); Escherichia coli [Ha 2018]
- 0.0012 mM for HPr H15E (inhibition of recombinant enzyme, pH and temperature not specified in the publication); Escherichia coli [Ha 2018]

IC50:
- 0.001 mM for Aurin tricarboxylic acid (pH 7.4, 22°C, recombinant enzyme); Salmonella enterica subsp. enterica serovar Typhimurium [Gatta 2019]
- 0.001 mM for rosolic acid (pH 7.4, 22°C, recombinant enzyme); Salmonella enterica subsp. enterica serovar Typhimurium [Gatta 2019]
- 0.003 mM for 7-deacetoxy-7-oxokhivorin (pH 7.4, 22°C, recombinant enzyme); Salmonella enterica subsp. enterica serovar Typhimurium [Gatta 2019]
- 0.003 mM for stictic acid (pH 7.4, 22°C, recombinant enzyme); Salmonella enterica subsp. enterica serovar Typhimurium [Gatta 2019]
- 0.004 mM for acetyl isogambogic acid (pH 7.4, 22°C, recombinant enzyme); Salmonella enterica subsp. enterica serovar Typhimurium [Gatta 2019]
- 0.004 mM for celastrol (pH 7.4, 22°C, recombinant enzyme); Salmonella enterica subsp. enterica serovar Typhimurium [Gatta 2019]
- 0.005 mM for 1,2-dihydroxyoctane-3,4-dione (pH and temperature not specified in the publication); Salmonella enterica [Zhu 2013]
- 0.0053 mM for 1,2-dihydroxyheptane-3,4-dione (pH and temperature not specified in the publication); Salmonella enterica [Zhu 2013]
- 0.007 mM for 7-dehydroxypryogallin-4-carboxylic acid (pH 7.4, 22°C, recombinant enzyme); Salmonella enterica subsp. enterica serovar Typhimurium [Gatta 2019]
- 0.007 mM for Agaric acid (pH 7.4, 22°C, recombinant enzyme); Salmonella enterica subsp. enterica serovar Typhimurium [Gatta 2019]
- 0.007 mM for fumarprotocetraric acid (pH 7.4, 22°C, recombinant enzyme); Salmonella enterica subsp. enterica serovar Typhimurium [Gatta 2019]
- 0.009 mM for protoporphyrin IX (pH 7.4, 22°C, recombinant enzyme); Salmonella enterica subsp. enterica serovar Typhimurium [Gatta 2019]
- 0.009 mM for tetrachloroisophtalonitrile (pH 7.4, 22°C, recombinant enzyme); Salmonella enterica subsp. enterica serovar Typhimurium [Gatta 2019]
- 0.01 mM for harpagoside (pH 7.4, 22°C, recombinant enzyme); Salmonella enterica subsp. enterica serovar Typhimurium [Gatta 2019]
- 0.011 mM for 2,3,4,5-tetrachloro-6-(2,3,4,5-tetrachloroanilino)benzoic acid (at 0.025 mM ATP, pH 7.4, 22°C, recombinant enzyme); Salmonella enterica subsp. enterica serovar Typhimurium [Medarametla 2018]
- 0.012 mM for 2,3,4,5-tetrachloro-6-(2,3,4,5-tetrachloroanilino)benzoic acid (at 0.1 mM ATP, pH 7.4, 22°C, recombinant enzyme); Salmonella enterica subsp. enterica serovar Typhimurium [Medarametla 2018]
- 0.02 mM for 2-anilino-4-chlorobenzoic acid (at 0.025 mM ATP, pH 7.4, 22°C, recombinant enzyme); Salmonella enterica subsp. enterica serovar Typhimurium [Medarametla 2018]
- 0.023 mM for 2-(3-chloroanilino)benzoic acid (at 0.025 mM ATP, pH 7.4, 22°C, recombinant enzyme); Salmonella enterica subsp. enterica serovar Typhimurium [Medarametla 2018]
- 0.025 mM for 1,2-dihydroxydecane-3,4-dione (pH and temperature not specified in the publication); Salmonella enterica [Zhu 2013]
- 0.03 mM for 2-anilino-4-chlorobenzoic acid (at 0.1 mM ATP, pH 7.4, 22°C, recombinant enzyme); Salmonella enterica subsp. enterica serovar Typhimurium [Medarametla 2018]
- 0.031 mM for 2-[2-chloro-5-(trifluoromethyl)anilino]-5-methoxybenzoic acid (at 0.025 mM ATP, pH 7.4, 22°C, recombinant enzyme); Salmonella enterica subsp. enterica serovar Typhimurium [Medarametla 2018]
- 0.032 mM for 2-(3-chloro-2-methylanilino)benzoic acid (at 0.025 mM ATP, pH 7.4, 22°C, recombinant enzyme); Salmonella enterica subsp. enterica serovar Typhimurium [Medarametla 2018]
- 0.036 mM for 2-(4-chloroanilino)benzoic acid (at 0.025 mM ATP, pH 7.4, 22°C, recombinant enzyme); Salmonella enterica subsp. enterica serovar Typhimurium [Medarametla 2018]
- 0.05 mM for 1,2-dihydroxyhexane-3,4-dione (above, pH and temperature not specified in the publication); Salmonella enterica [Zhu 2013]
- 0.067 mM for 2-[2-chloro-5-(trifluoromethyl)anilino]-5-methoxybenzoic acid (at 0.1 mM ATP, pH 7.4, 22°C, recombinant enzyme); Salmonella enterica subsp. enterica serovar Typhimurium [Medarametla 2018]
- 0.07 mM for 2-(3-chloro-2-methylanilino)benzoic acid (at 0.1 mM ATP, pH 7.4, 22°C, recombinant enzyme); Salmonella enterica subsp. enterica serovar Typhimurium [Medarametla 2018]
- 0.119 mM for 2-(3-chloroanilino)benzoic acid (at 0.1 mM ATP, pH 7.4, 22°C, recombinant enzyme); Salmonella enterica subsp. enterica serovar Typhimurium [Medarametla 2018]
- 0.141 mM for 2-(4-chloroanilino)benzoic acid (at 0.1 mM ATP, pH 7.4, 22°C, recombinant enzyme); Salmonella enterica subsp. enterica serovar Typhimurium [Medarametla 2018]

KM:
- the bi-substrate kinetic mechanism is rapid equilibrium ordered, Michaelis-Menten kinetics, overview; Salmonella enterica [Zhu 2013]
- 0.058 mM for (S)-4,5-dihydroxypentane-2,3-dione (recombinant enzyme, pH and temperature not specified in the publication); Escherichia coli [Ha 2018]
- 0.15 mM for ATP (pH and temperature not specified in the publication); Salmonella enterica [Zhu 2013]
- 0.27 mM for 1,2-dihydroxyoctane-3,4-dione (pH and temperature not specified in the publication); Salmonella enterica [Zhu 2013]
- 1 mM for 4,5-dihydroxypentane-2,3-dione (pH and temperature not specified in the publication); Salmonella enterica [Zhu 2013]
- 1.1 mM for 1,2-dihydroxyhexane-3,4-dione (pH and temperature not specified in the publication); Salmonella enterica [Zhu 2013]
- 1.4 mM for 1,2-dihydroxyheptane-3,4-dione (pH and temperature not specified in the publication); Salmonella enterica [Zhu 2013]

kcat:
- 1.5 s-1 for 1,2-dihydroxyoctane-3,4-dione (pH and temperature not specified in the publication); Salmonella enterica [Zhu 2013]
- 17 s-1 for (S)-4,5-dihydroxypentane-2,3-dione (recombinant enzyme, pH and temperature not specified in the publication); Escherichia coli [Ha 2018]
- 5.8 s-1 for 1,2-dihydroxyheptane-3,4-dione (pH and temperature not specified in the publication); Salmonella enterica [Zhu 2013]
- 5.8 s-1 for 1,2-dihydroxyhexane-3,4-dione (pH and temperature not specified in the publication); Salmonella enterica [Zhu 2013]
- 7.6 s-1 for 4,5-dihydroxypentane-2,3-dione (pH and temperature not specified in the publication); Salmonella enterica [Zhu 2013]
- 7.6 s-1 for ATP (pH and temperature not specified in the publication); Salmonella enterica [Zhu 2013]

kcat/KM:
- 293.1 mM-1 s-1 for (S)-4,5-dihydroxypentane-2,3-dione (recombinant enzyme, pH and temperature not specified in the publication); Escherichia coli [Ha 2018]

Function:
- LsrK-mediated degradation of autoinducer-2 attenuates the quorum sensing response among Salmonella typhimurium and Vibrio harveyi even though the autoinducer-2 signal transduction mechanisms and the phenotypic responses are species-specific; Escherichia coli [Roy 2010a]
- analysis of structure-activity relationship, overview; Salmonella enterica [Zhu 2013]
- three-dimensional homology structure modeling of LsrK, overview. LsrK kinase has two domains: N-terminal domain of residues 13-260 (domain I) and C-terminal domain of residues 271-468 (domain II). These two domains form a prominent cleft at their interface including both the ATP and the substrate binding sites. This putative binding site constituted both the ATP binding site and the substrate binding site. The substrate binding site is located deep in the cleft, whereas the ATP binding site is located near the entrance of the pocket. (S)-4,5-Dihydroxypentane-2,3-dione (DPD) docking results show that the C5 position of DPD, where the phosphorylation occurs, orients toward ATP by forming interactions with Thr21; Salmonella enterica subsp. enterica serovar Typhimurium [Medarametla 2018]
- malfunction (deletion of lsrR and lsrK does not affect growth or motility. Genomic deletion of gene lsrK. Genes lsrK and lsrR knockouts behave identically concerning the quantity and architecture of biofilms by affecting genes including flu and wza, small riboregulators respond to the QS regulators lsrR and lsrK); Escherichia coli [Li 2007]
- malfunction (in the DELTAlsrK deletion mutant, expression of the lsr-lacZ fusion is not induced by the presence of luxS or by exogenously supplied AI-2 in contrast to the wild-type. The enzyme activity and ATPase activity in the presence of culture fluids prepared from a luxS null strain is consistently lower than the background level); Salmonella enterica subsp. enterica serovar Typhimurium [Taga 2003]
- malfunction (inhibition of LsrK impairs the quorum-sensing cascade and consequently reduces bacterial pathogenicity); Salmonella enterica subsp. enterica serovar Typhimurium [Gatta 2019]
- malfunction (inhibition of LsrK leads to quorum sensing inactivation and interfere with the pathogenesis); Salmonella enterica subsp. enterica serovar Typhimurium [Medarametla 2018]
- malfunction (no induction of the lsr promoter occurs in the lsrK mutant strain, since the lsr promoter is activated by phosphorylated autoinducer-2. Intracellular accumulation of phosphorylated autoinducer-2 is not observed in a lsrK mutant); Escherichia coli [Pereira 2012]
- malfunction (unlike the wild-type, the lsrK mutant does not activate transcription of the lsr operon in response to AI-2. The lsrK mutant fails to activate lsr expression because it cannot produce phospho-AI-2, which is the lsr operon inducer. Specifically, in an lsrK mutant, any AI-2 internalized by a secondary transporter does not get phosphorylated, and cannot be sequestered. In an lsrR/lsrK double mutant extracellular AI-2 accumulates to wild-type levels); Escherichia coli [Xavier 2005]
- metabolism (Lsr-mediated transport and processing of autoinducer 2, AI-2, overview); Salmonella enterica subsp. enterica serovar Typhimurium [Taga 2003]
- metabolism (autoinducer 2, AI-2, is imported by the Lsr and is phosphorylated by the LsrK kinase, and AI-2-phosphate is the inducer of the lsr operon. LsrK is necessary for the phosphorylation of AI-2, AI-2 is not phosphorylated by phosphoenolpyruvate phosphotransferase system, which is involved in the AI-2 internalization. Lsr-mediated transport and processing of AI-2 in Escherichia coli, overview); Escherichia coli [Pereira 2012]
- metabolism (linkages between quorum sensing (QS) activity and sugar metabolism, model for LsrK/HPr interplay between QS and PTS, overview); Escherichia coli [Ha 2018]
- metabolism (model-based design, construction, and characterization of controller cells to modulate the external AI-2 environment, the cells are designed via the compartmentalization of different aspects of AI-2 processing: uptake (lsrACDB), phosphorylation (lsrK), and degradation (lsrFG), mathematical model overview); Escherichia coli [Zargar 2015]
- metabolism (molecular communication among bacteria occurs via quorum sensing (QS). Modulating molecular communication among bacteria can alter phenotype, including attachment to epithelia, biofilm formation, and even toxin production. Intercepting and modulating communication networks provide a means to attenuate virulence without directly interacting with the bacteria of interest); Escherichia coli [Rhoads 2018]
- metabolism (the enzyme is involved in quorum sensing, one type of bacterial cell-to-cell communication, which co-ordinates bacterial behaviors within a population. The communication is mediated by a plethora of diffusible signaling molecules, called autoinducers. AI-2 signaling is carried out by the Lsr proteins); Salmonella enterica [Zhu 2013]
- metabolism (the enzyme is involved in quorum sensing, overview); Salmonella enterica subsp. enterica serovar Typhimurium, Escherichia coli, Vibrio harveyi [Roy 2010b]
- metabolism (the regulatory network for the uptake of Escherichia coli autoinducer 2 (AI-2) is comprised of a transporter complex, LsrABCD, its repressor, LsrR, and the cognate signal kinase, LsrK. This network is an integral part of the AI-2 quorum-sensing system, extended model for AI-2 signaling, overview); Escherichia coli [Li 2007]
- physiological function (LsrK is a kinase playing a key role in the processing of autoinducer-2 (AI-2), a quorum-sensing mediator in gut enteric bacteria); Salmonella enterica subsp. enterica serovar Typhimurium [Gatta 2019]
- physiological function (LsrK is a kinase responsible for the phosphorylation of autoinducer-2, a signaling molecule involved in quorum sensing, the method of bacterial communication); Salmonella enterica subsp. enterica serovar Typhimurium [Medarametla 2018]
- physiological function (LsrK is required for the regulation of the lsr operon and the AI-2 uptake process. LsrK is a kinase that phosphorylates AI-2 upon entry into the cell, phosphorylation of AI-2 results in its sequestration in the cytoplasm); Salmonella enterica subsp. enterica serovar Typhimurium [Taga 2003]
- physiological function (autoinducer-2, AI-2, is activated by the bacterial kinase LsrK and modulate AI-2 specific gene transcription through the transcriptional regulator LsrR. Activities of phosphorylated autoinducer 2 analogues in quorum sensing reduction, overview. In vivo, the critical step that makes AI-2 functional in derepressing the lsr operon is phosphorylation by the kinase LsrK. Active autinducer 2 and its analogues quench the quorum sensing response in multiple bacterial species simultaneously, overview); Salmonella enterica subsp. enterica serovar Typhimurium, Escherichia coli, Vibrio harveyi [Roy 2010b]
- physiological function (communication mediated by the quorum sensing (QS) requires bacterial autoinducer-2, AI-2 ((S)-4,5-dihydroxypentane-2,3-dione). AI-2 mediated QS activity is diminished by phosphorylation via the AI-2 processing kinase, LsrK); Escherichia coli [Rhoads 2018]
- physiological function (enteric bacteria respond to the presence of competitor bacteria by sequestering and destroying autoinducer-2, through phosphorylation by the enzyme LsrK and cleavage of 4-hydroxy-2,3-pentanedione 5-phosphate producing 2-phosphoglycolic acid via enzyme LsrG, thereby eliminating the competitors' intercellular communication capabilities. The phosphorylated form of AI-2 is the intracellular signal responsible for lsr activation); Salmonella enterica [Xavier 2007]
- physiological function (enzyme LsrK activity, namely, AI-2 phosphorylation, is required to sequester the signal in the cytoplasm, independently of the mechanism of AI-2 internalization); Escherichia coli [Pereira 2012]
- physiological function (genes lsrK and crp are required for optimal biofilm formation by Aggregatibacter actinomycetemcomitans. Another kinase is capable of phosphorylating AI-2 in Aggregatibacter actinomycetemcomitans in the absence of LsrK or enzyme LsrK is not essential for regulating the lsrACDBFG and lsrRK operons in AAggregatibacter actinomycetemcomitans); Aggregatibacter actinomycetemcomitans [Torres-Escobar 2013]
- physiological function (in enteric bacteria, the kinase LsrK catalyzes the phosphorylation of the C5-hydroxyl group in the linear form of 4,5-dihydroxypentane-2,3-dione, the precursor of the type II bacterial quorum sensing molecule (AI-2), the enzyme is required for phosphorylation is required for autoinducer-2 sequestration in the cytoplasm and subsequent derepression of AI-2 related genes necessary for quorum development and autoinducer-2 quorum sensing activation, catalytic mechanism, overview. Phosphorylated AI-2 (phospho-DPD) binds and inactivates the transcriptional repressor protein LsrR thereby inducing the expression of the lsr operon and potentially other LsrR-regulated, QS-related genes); Salmonella enterica [Zhu 2013]
- physiological function (quorum sensing (QS), a bacterial process that regulates population-scale behavior, is mediated by small signaling molecules, called autoinducers (AIs), that are secreted and perceived, modulating a collective phenotype. Because the autoinducer AI-2 is secreted by a wide variety of bacterial species, its perception cues bacterial behavior. This response is mediated by the lsr (LuxS-regulated) operon that includes the AI-2 transporter LsrACDB and the kinase LsrK. The AI-2-mediated QS system is partially regulated by substrate availability and cell metabolism. LuxS synthesizes AI-2 as a by-product of the activated methyl cycle, after which AI-2 accumulates extracellularly. AI-2 is imported by LsrACDB and phosphorylated by the kinase LsrK, sequestering it within the cell. LsrK is tightly bound to the PTS protein HPr, and HPr directly influences LsrK activity); Escherichia coli [Ha 2018]
- physiological function (repressor LsrR and kinase LsrK directly regulate autoinducer 2, AI-2, uptake. Small riboregulators respond to the QS regulators lsrR and lsrK. 117 and 32 genes are induced and repressed, respectively, by lsrK); Escherichia coli [Li 2007]
- physiological function (the enzyme is repsonsible for the regulation of uptake and processing of the quorum-sensing autoinducer AI-2 in Escherichia coli, overview. Enzyme LsrK and the Lsr transporter are required for AI-2 internalization and processing in Escherichia coli); Escherichia coli [Xavier 2005]
- physiological function (the enzyme is responsible for the phosphorylation of autoinducer 2, and thereby attenuating cell-cell communication among bacterial populations. The bacterial signal molecule autoinducer-2 is secreted as a quorum sensing signal. The enzyme LsrK increases the net uptake rate by limiting secretion of AI-2 back into the extracellular environment. LsrK-mediated phosphorylation of AI-2 blocks export back to the extracellular milieu so that accumulated AI-2P binds the regulatory protein LsrR); Escherichia coli [Zargar 2015]
- physiological function (when enzyme-treated autoinducer-2 is added ex vivo to Escherichia coli populations, the native quorum sensing response is significantly reduced, overview. The addition of enzyme LsrK and ATP to growing co-cultures of Escherichia coli and Salmonella typhimurium exhibits significantly reduced native cross-talk that ordinarily exists among and between species in an ecosystem); Escherichia coli [Roy 2010a]

References:
[Pereira 2012] Pereira, C.; Santos, A.; Bejerano-Sagie, M.; Correia, P.; Marques, J.; Xavier, K. Phosphoenolpyruvate phosphotransferase system regulates detection and processing of the quorum sensing signal autoinducer-2 (2012), Mol. Microbiol., 84, 93-104.
[Xavier 2007] Xavier, K.B.; Miller, S.T.; Lu, W.; Kim, J.H.; Rabinowitz, J.; Pelczer, I.; Semmelhack, M.F.; Bassler, B.L. Phosphorylation and processing of the quorum-sensing molecule autoinducer-2 in enteric bacteria (2007), ACS Chem. Biol., 2, 128-136.
[Roy 2010a] Roy, V.; Fernandes, R.; Tsao, C.Y.; Bentley, W.E. Cross species quorum quenching using a native AI-2 processing enzyme (2010), ACS Chem. Biol., 5, 223-232.
[Roy 2010b] Roy, V.; Smith, J.A.; Wang, J.; Stewart, J.E.; Bentley, W.E.; Sintim, H.O. Synthetic analogs tailor native AI-2 signaling across bacterial species (2010), J. Am. Chem. Soc., 132, 11141-11150.
[Zhu 2013] Zhu, J.; Hixon, M.S.; Globisch, D.; Kaufmann, G.F.; Janda, K.D. Mechanistic insights into the LsrK kinase required for autoinducer-2 quorum sensing activation (2013), J. Am. Chem. Soc., 135, 7827-7830.
[Xavier 2005] Xavier, K.B.; Bassler, B.L. Regulation of uptake and processing of the quorum-sensing autoinducer AI-2 in Escherichia coli (2005), J. Bacteriol., 187, 238-248.
[Li 2007] Li, J.; Attila, C.; Wang, L.; Wood, T.K.; Valdes, J.J.; Bentley, W.E. Quorum sensing in Escherichia coli is signaled by AI-2/LsrR: effects on small RNA and biofilm architecture (2007), J. Bacteriol., 189, 6011-6020.
[Torres-Escobar 2013] Torres-Escobar, A.; Juarez-Rodriguez, M.D.; Lamont, R.J.; Demuth, D.R. Transcriptional regulation of Aggregatibacter actinomycetemcomitans lsrACDBFG and lsrRK operons and their role in biofilm formation (2013), J. Bacteriol., 195, 56-65.
[Zargar 2015] Zargar, A.; Quan, D.N.; Emamian, M.; Tsao, C.Y.; Wu, H.C.; Virgile, C.R.; Bentley, W.E. Rational design of controller cells to manipulate protein and phenotype expression (2015), Metab. Eng., 30, 61-68.
[Taga 2003] Taga, M.E.; Miller, S.T.; Bassler, B.L. Lsr-mediated transport and processing of AI-2 in Salmonella typhimurium (2003), Mol. Microbiol., 50, 1411-1427.
[Ha 2018] Ha, J.H.; Hauk, P.; Cho, K.; Eo, Y.; Ma, X.; Stephens, K.; Cha, S.; Jeong, M.; Suh, J.Y.; Sintim, H.O.; Bentley, W.E.; Ryu, K.S. Evidence of link between quorum sensing and sugar metabolism in Escherichia coli revealed via cocrystal structures of LsrK and HPr (2018), Sci. Adv., 4, eaar7063 .
[Rhoads 2018] Rhoads, M.K.; Hauk, P.; Terrell, J.; Tsao, C.Y.; Oh, H.; Raghavan, S.R.; Mansy, S.S.; Payne, G.F.; Bentley, W.E. Incorporating LsrK AI-2 quorum quenching capability in a functionalized biopolymer capsule (2018), Biotechnol. Bioeng., 115, 278-289 .
[Medarametla 2018] Medarametla, P.; Gatta, V.; Kajander, T.; Laitinen, T.; Tammela, P.; Poso, A. Structure-based virtual screening of LsrK kinase inhibitors to target quorum sensing (2018), ChemMedChem, 13, 2400-2407 .
[Gatta 2019] Gatta, V.; Ilina, P.; Porter, A.; McElroy, S.; Tammela, P. Targeting quorum sensing high-throughput screening to identify novel LsrK inhibitors (2019), Int. J. Mol. Sci., 20, 3112 .